Pathway: glycolysis
Organism: Zymomonas mobilis subsp. mobilis (strain ATCC 31821 / ZM4 / CP4)

Class: Carbohydrate degradation

Sub-pathway: D-glyceraldehyde 3-phosphate and glycerone phosphate from D-glucose
Step 2 of 4: Glucose-6-phosphate isomerase, gene pgi (ZMO1212), UniProt P28718, EC 5.3.1.9
  alpha-D-glucose 6-phosphate = beta-D-fructose 6-phosphate [RHEA:11816]
  Location: Cytoplasm
  Evidence for the pathway: by sequence model

Sub-pathway: pyruvate from D-glyceraldehyde 3-phosphate
Step 1 of 5: Glyceraldehyde-3-phosphate dehydrogenase, gene gap (ZMO0177), UniProt P09316, EC 1.2.1.12
  D-glyceraldehyde 3-phosphate + phosphate + NAD(+) = (2R)-3-phospho-glyceroyl phosphate + NADH + H(+) [RHEA:10300]
  Location: Cytoplasm
  Function: Catalyzes the oxidative phosphorylation of glyceraldehyde 3-phosphate (G3P) to 1,3-bisphosphoglycerate (BPG) using the cofactor NAD. The first reaction step involves the formation of a hemiacetal intermediate between G3P and a cysteine residue, and this hemiacetal intermediate is then oxidized to a thioester, with concomitant reduction of NAD to NADH. The reduced NADH is then exchanged with the second NAD, and the thioester is attacked by a nucleophilic inorganic phosphate to produce BPG.
  Evidence for the pathway: curator inference
Step 2 of 5: Phosphoglycerate kinase, gene pgk (ZMO0178), UniProt P09404, EC 2.7.2.3
  (2R)-3-phosphoglycerate + ATP = (2R)-3-phospho-glyceroyl phosphate + ADP [RHEA:14801]
  Location: Cytoplasm
Step 3 of 5: 2,3-bisphosphoglycerate-dependent phosphoglycerate mutase, gene gpmA (ZMO1240), UniProt P30798, EC 5.4.2.11
  (2R)-2-phosphoglycerate = (2R)-3-phosphoglycerate [RHEA:15901]
  Evidence for the pathway: by sequence model
Step 4 of 5: Enolase, gene eno (ZMO1608), UniProt P33675, EC 4.2.1.11
  (2R)-2-phosphoglycerate => phosphoenolpyruvate + H2O [RHEA:10164] PMID:3026343
  Cofactors: Mg(2+)
  Location: Cytoplasm. Secreted. Cell surface
  Evidence for the pathway: by sequence model
